# Glycosphingolipid biosynthesis, globo-series, LacCer => Gb4Cer
KEGG module M00068
Class: Pathway modules > Glycan metabolism > Glycan biosynthesis

## Reaction steps
(1) Lactosylceramide => Globotriaosylceramide. UDP-D-galactose + Lactosylceramide <=> UDP + Globotriaosylceramide (R05960, EC 2.4.1.228); catalysed by lactosylceramide 4-alpha-galactosyltransferase (A4GALT, K01988). Genes: human A4GALT; Arabidopsis AT1G61050, AT2G38150, AT2G38152, AT3G09020, AT5G01250.
(2) Globotriaosylceramide => Globoside. UDP-N-acetyl-D-galactosamine + Globotriaosylceramide <=> UDP + Globoside (R05962, EC 2.4.1.79); catalysed by galactosylgalactosylglucosylceramide beta-D-acetylgalactosaminyltransferase (B3GALNT1, B3GALT3, K00719). Genes: human B3GALNT1.

## Required orthologs, block by block
(1) lactosylceramide 4-alpha-galactosyltransferase (A4GALT, K01988)
(2) galactosylgalactosylglucosylceramide beta-D-acetylgalactosaminyltransferase (B3GALNT1, B3GALT3, K00719)

## Logical definition
K01988 K00719

## Organisms with the complete set
* 295 genomes: Animals 295
* Including Homo sapiens (human), Mus musculus (house mouse)

## Pathways
* Glycosphingolipid biosynthesis - globo and isoglobo series (map00603)
* Metabolic pathways (map01100)
